Overrepresentation of Glutamate Signaling in Alzheimer's Disease: Network-Based Pathway Enrichment Using Meta-Analysis of Genome-Wide Association Studies
Overrepresentation of Glutamate Signaling in Alzheimer's Disease: Network-Based Pathway Enrichment Using Meta-Analysis of Genome-Wide Association Studies. Eduardo Pérez-Palma, et al. PLoS One. 2014;9(4):e95413. PMC3995778, Figure 5

The original version of the hsa04724 KEGG pathway (Glutamatergic synapse) is shown. Black arrows denote direct molecular interaction or relation between gene products (green squares) or other types of molecules (unfilled circles), while black arrows with dashed lines denote an indirect effect between the each node. The relationship with other KEGG pathways is shown with the presence of white round rectangles. Gene symbols in components belonging to Meta-GW and META-GATES SN1 are denoted in red.

Automatic matches of the figure's words to Homo sapiens gene names (unchecked): INA, GLS, TRPC1
